Decr2, 2,4-dienoyl CoA reductase 2, peroxisomal (Rattus norvegicus)
============================================================

Lipid-related gene in the LIPID MAPS Proteome Database (LMP012704). Gene ID 64461. UniProt Q9Z2M4.

Synonyms: Dcrakl; putativeperoxisomal24-dienoyl-CoAreductase;
Alternate names: peroxisomal 2,4-dienoyl-CoA reductase; DCR-AKL; pVI-AKL; 2,4-dienoyl-CoA reductase 2; putative peroxisomal 24-dienoyl-CoA reductase; putative peroxisomal 2,4-dienoyl-CoA reductase; 2-4-dienoyl-Coenzyme A reductase 2, peroxisomal;
Map Location: 10q12
EC Number: 1.3.1.34
Summary: required for the degradation of unsaturated fatty acids [RGD, Feb 2006]
Catalytic Activity: Trans-2,3-didehydroacyl-CoA + NADP(+) = trans,trans-2,3,4,5-tetradehydroacyl-CoA + NADPH
Function: Auxiliary enzyme of beta-oxidation. Participates in the degradation of unsaturated fatty enoyl-CoA esters having double bonds in both even- and odd-numbered positions in peroxisome. Catalyzes the NADP-dependent reduction of 2,4-dienoyl-CoA to yield trans-3-enoyl-CoA. Has activity towards short and medium chain 2,4-dienoyl-CoAs, but also towards 2,4,7,10,13,16,19- docosaheptaenoyl-CoA, suggesting that it does not constitute a rate limiting step in the peroxisomal degradation of docosahexaenoic acid.
Similarity: Belongs to the short-chain dehydrogenases/reductases (SDR) family. 2,4-dienoyl-CoA reductase subfamily
Subcellular Location: Peroxisome .
Subunit: Monomer, dimer and oligomer
KEGG pathways: Peroxisome
GO function: 2,4-dienoyl-CoA reductase (NADPH) activity (IDA); trans-2-enoyl-CoA reductase (NADPH) activity (IEA)
GO process: unsaturated fatty acid biosynthetic process (IEA)
GO component: peroxisomal membrane (IDA); peroxisome (IDA)
Domains: Glucose/ribitol dehydrogenase; NAD(P)-binding domain; Short-chain dehydrogenase/reductase SDR